Hypothesized pathways in pathogenesis of cardiovascular disease
Organism: Homo sapiens. WikiPathways WP3668.
Classified as: cardiomyopathy; atherosclerosis; cardiovascular system disease; cardiovascular system disease pathway; endocardial cell; Kawasaki disease; disease pathway; aortic aneurysm; heart valve disease; cardiomyopathy pathway; hypertension

The pathways hypothesized to be involved in cardiovascular diseases begin with LTBPs and fibrillins activating a TGFBR complex. The complex can begin the canonical TGFB pathway involving SMAD proteins that target gene expression for proteins involved in endocardial and epicardial EMT, neural crest migration, ECM remodeling, cell differentiation, development and maintenance of cardiovascular structure and function. The non-canonical TGFB pathway involves the calcium-calneurin signaling pathway that also affects those functions. The TGFBR complex also activates SHCA and Tak1, which promote the function of a complex (ERK1/2, JNK1, and p38) to regulate the previously mentioned cell functions and influence the development of cardiovascular diseases. These diseases are additionally influenced by a signaling pathway involving the activation of TGFB ligands, receptors, activators, and effectors by ANG2/AT1/2R complex. This pathway is based on figure 1 from Doetschman et al.


Proteins on this pathway have targeted assays available via the CPTAC Assay Portal.

How the pathway is wired:
- (FBN1, LTBP1, FBN2, FBN3, LTBP2) -> TGFBR3
- (FBN1, LTBP1, FBN2, FBN3, LTBP2) -> TGFBR2:TGFBR1:SMAD2 {P}:SMAD3 {P} complex
- TGFBR3 -> TGFBR2:TGFBR1:SMAD2 {P}:SMAD3 {P} complex
- TGFBR2:TGFBR1:SMAD2 {P}:SMAD3 {P} complex binds SMAD4
- TGFBR2:TGFBR1:SMAD2 {P}:SMAD3 {P} complex -> [Calcium calneurin pathway]
- [Calcium calneurin pathway] -> (Development and maintenance of cardiovascular structure and function, ECM remodeling, Endocardial and epicardial EMT, Neural crest migration, Cell differentiation)
- (Development and maintenance of cardiovascular structure and function, ECM remodeling, Endocardial and epicardial EMT, Neural crest migration, Cell differentiation) -> (Heart valve disease, Cardiomyopathy, Aortic aneurysm, Hypertension, Atherosclerosis, Kawasaki disease)
- ANG2 (ANGPT2):AGTR1 complex -> MAPK3:MAPK8:MAPK1:MAPK14 complex
- ANG2 (ANGPT2):AGTR1 complex -> TGFB ligands, Receptors, Activators, Effectors
- MAPK3:MAPK8:MAPK1:MAPK14 complex -> (Development and maintenance of cardiovascular structure and function, ECM remodeling, Endocardial and epicardial EMT, Neural crest migration, Cell differentiation)
- MAPK3:MAPK8:MAPK1:MAPK14 complex -> (Heart valve disease, Cardiomyopathy, Aortic aneurysm, Hypertension, Atherosclerosis, Kawasaki disease)
- TGFB ligands, Receptors, Activators, Effectors -> (Heart valve disease, Cardiomyopathy, Aortic aneurysm, Hypertension, Atherosclerosis, Kawasaki disease)
- ENG -> TGFBR2:TGFBR1:SMAD2 {P}:SMAD3 {P} complex
- TGFBR1 -> SHC1
- TGFBR1 -> NR2C2
- SHC1 -> MAPK3:MAPK8:MAPK1:MAPK14 complex
- NR2C2 -> MAPK14
- FLNA binds TGFBR2:TGFBR1:SMAD2 {P}:SMAD3 {P} complex
- (SMAD4, SMAD2 {P}, SMAD3 {P}) drives transcription or translation of (POSTN, RUNX2, CTGF (CCN2), SERPINE1)

Members (25): MAPK3, SMAD4, MAPK8, MAPK1, TGFBR2, POSTN, SHC1, RUNX2, FBN1, CCN2, NR2C2, LTBP1, MAPK14, ANGPT2, ENG, TGFBR3, TGFBR1, SMAD2, SMAD3, AGTR1, SERPINE1, FBN2, FBN3, LTBP2, FLNA

Linked pathways: Calcium calneurin pathway
Diagram labels: Actin cytoskeleton; Target gene expression
Notes on components:
- FBN1: Firbrillins Not Specified
- LTBP1: LTBP Not Specified
- AGTR1: Identifier Not Found
- FBN2: Firbrillins Not Specified
- FBN3: Firbrillins Not Specified
- LTBP2: LTBP Not Specified
References:
- Doetschman T et al. (2012) Transforming growth factor beta signaling in adult cardiovascular diseases and repair. Cell Tissue Res. PMID 21953136